CTDNEP1: pathway-derived functional interactions
Reactome functional interaction network. Organism: Homo sapiens.

- CTDNEP1 acts on [catalysis] LPIN1.
- CTDNEP1 is functionally linked, without direction, to [same complex] CNEP1R1.